prostaglandin F2alpha(out) + glutarate(in) = prostaglandin F2alpha(in) + glutarate(out)
Rhea reaction RHEA:72503

Left side:
- prostaglandin F2alpha [prostaglandin F2α(1−)] (outside): CHEBI:57404; formula C20H33O5, charge -1; SMILES CCCCC[C@H](O)/C=C/[C@@H]1[C@@H](C/C=C\CCCC(=O)[O-])[C@@H](O)C[C@H]1O
- glutarate [glutarate(2−)] (inside): CHEBI:30921; formula C5H6O4, charge -2; SMILES O=C([O-])CCCC(=O)[O-]
Right side:
- prostaglandin F2alpha [prostaglandin F2α(1−)] (inside): CHEBI:57404; formula C20H33O5, charge -1; SMILES CCCCC[C@H](O)/C=C/[C@@H]1[C@@H](C/C=C\CCCC(=O)[O-])[C@@H](O)C[C@H]1O
- glutarate [glutarate(2−)] (outside): CHEBI:30921; formula C5H6O4, charge -2; SMILES O=C([O-])CCCC(=O)[O-]
Reaction SMILES (left to right): CCCCC[C@H](O)/C=C/[C@@H]1[C@@H](C/C=C\CCCC(=O)[O-])[C@@H](O)C[C@H]1O.O=C([O-])CCCC(=O)[O-]>>CCCCC[C@H](O)/C=C/[C@@H]1[C@@H](C/C=C\CCCC(=O)[O-])[C@@H](O)C[C@H]1O.O=C([O-])CCCC(=O)[O-]
Status: approved, transport across a membrane, chemically balanced.
Specific form of: prostaglandin F2alpha(out) + a dicarboxylate(in) = prostaglandin F2alpha(in) + a dicarboxylate(out) (RHEA:76119)

Enzymes curated in Swiss-Prot (7 proteins, 7 organisms):
- Homo sapiens (Human): SLC22A8, Organic anion transporter 3 (Q8TCC7; curator inference; PMID:11907186)
- Macaca fascicularis (Crab-eating macaque) (Cynomolgus monkey): SLC22A8, Organic anion transporter 3 (Q4W8A2; by similarity)
- Mus musculus (Mouse): Slc22a8, Organic anion transporter 3 (O88909; curator inference; PMID:15100168)
- Oryctolagus cuniculus (Rabbit): SLC22A8, Organic anion transporter 3 (Q8HY24; by similarity)
- Pongo abelii (Sumatran orangutan) (Pongo pygmaeus abelii): SLC22A8, Organic anion transporter 3 (Q5R9C4; by similarity)
- Rattus norvegicus (Rat): Slc22a8, Organic anion transporter 3 (Q9R1U7; by similarity)
- Sus scrofa (Pig): SLC22A8, Organic anion transporter 3 (Q70BM6; by similarity)

Literature: PMID:15100168
